Candidate Homo sapiens genes, from OCR of the figure and alias matching: KLF11, HMGB1, VWF, ADAMTS13, TF, TRPM7, RALA, RALB
Candidate Mus musculus genes, from OCR of the figure and alias matching: Klf11, Hmgb1, Vwf, Adamts13, Trpm7, pk, Rala, Ralb

Caption: Recent advances have been made in our understanding of 1) TF expression, de-encryption, and downstream substrate FIXa activation; 2) regulation of the contact pathway and its crosstalk with inflammation; and 3) receptors, signaling and extracellular components that regulate platelet activation. Blue text indicates promoters, red indicates inhibitors, and italics indicate therapeutic agents.
Paper: Recent Insights into the Regulation of Coagulation and Thrombosis. Xian Li, et al. Arterioscler Thromb Vasc Biol. ;40(5):e119-e125. PMC7182067, F1
Pathway figure: The Regulation of Coagulation and Thrombosis
